EC 2.4.2.17: ATP phosphoribosyltransferase (BRENDA) (part 3 of 3)
Reaction: 1-(5-phospho-beta-D-ribosyl)-ATP + diphosphate = ATP + 5-phospho-alpha-D-ribose 1-diphosphate

Protein in Thermotoga maritima: studied in [Vega 2005]
Natural substrates and products in Thermotoga maritima: ATP + 5-phospho-alpha-D-ribose 1-diphosphate <=> 1-(5-phospho-D-ribosyl)-ATP + diphosphate (first step in histidine biosynthesis, mechanism of regulation, overview) [Vega 2005]
Substrates and products in Thermotoga maritima: ATP + 5-phospho-alpha-D-ribose 1-diphosphate <=> 1-(5-phospho-D-ribosyl)-ATP + diphosphate [Vega 2005]; the enzyme comprises 4 catalytic subunits HisGs and 4 regulatory subunits HisZ, only the complete hetero-octameric complex is catalytically active, the complex possesses 8 histidine binding sites at the subunit interfaces and histidine as a ligand [Vega 2005]
Metals and ions in Thermotoga maritima: Mg2+ (dependent on) [Vega 2005]
Inhibitors (-) in Thermotoga maritima: histidine (noncompetitive feedback inhibition) [Vega 2005]
KM in Thermotoga maritima: steady-state kinetics [Vega 2005]
Subunits in Thermotoga maritima: subunit structures, structure evolution [Vega 2005]; octamer (4 * catalytic subunit HisGs + 4 * regulatory subunit HisZ, (alpha,beta)4) [Vega 2005]
Molecular weight in Thermotoga maritima: 200000-220000 Da (gel filtration) [Vega 2005]
pH optimum in Thermotoga maritima: 8 (assay at) [Vega 2005]
Temperature optimum in Thermotoga maritima: 20 °C (assay at) [Vega 2005]
Crystal structure in Thermotoga maritima: purified recombinant wild-type and selenomethionine-labeled subunits HisGs and HisZ separately, in a binary complex with histidine, sitting drop vapour diffusion method, 0.002 ml of 8 mg/ml protein mixed with 0.002 ml reservoir solution containing 22.5% w/v methyl-2,4-pentanediol, 0.2 M phosphate/citrate buffer, pH 4.2, 2 days, X-ray diffraction structure determination and analysis at 2.5 A resolution, modeling [Vega 2005]
Cloning in Thermotoga maritima: separate expression of subunits HisGs and HisZ in Escherichia coli strain BL21(DE3) as wild-type, or in strain B834 as selenomethionine-labeled proteins [Vega 2005]
Purification in Thermotoga maritima: recombinant wild-type and selenomethionine-labeled subunits HisGs and HisZ from Escherichia coli in a multistep procedure [Vega 2005]
Names used in Thermotoga maritima: ATP phosphoribosyl transferase [Vega 2005]; ATP phosphoribosyl transferase complex [Vega 2005]; ATP-PRTase [Vega 2005]; N-1-(5'-phosphoribosyl)-ATP transferase [Vega 2005]

Protein in Arabidopsis thaliana: HISN1A (Q9S762) (ecotype Columbia; At-ATP-PRT2; HISN1A (Q9S762): ecotype Columbia; HISN1A (Q9S762): At-ATP-PRT1) [Ohta 2000]
Natural substrates and products in Arabidopsis thaliana: ATP + 5-phospho-alpha-D-ribose 1-diphosphate -> diphosphate + N-1-(5'-phosphoribosyl)-ATP (first step in histidine biosynthesis) [Ohta 2000]
Substrates and products in Arabidopsis thaliana: ATP + 5-phospho-alpha-D-ribose 1-diphosphate -> 1-(5-phospho-D-ribosyl)-ATP + diphosphate [Ohta 2000]
Inhibitors (-) in Arabidopsis thaliana: 1,2,4-Triazole-3-alanine [Ohta 2000]; L-histidine (feed-back inhibition; feed-back inhibition) [Ohta 2000]
KM in Arabidopsis thaliana: 0.13 mM for 5-phospho-alpha-D-ribose 1-diphosphate (recombinant At-ATP-PRT1) [Ohta 2000]; 0.51 mM for ATP (crude cell extracts) [Ohta 2000]; 0.57 mM for 5-phospho-alpha-D-ribose 1-diphosphate (crude cell extracts) [Ohta 2000]; 0.6 mM for ATP (recombinant enzyme) [Ohta 2000]; 37 mM for 5-phospho-alpha-D-ribose 1-diphosphate (crude cell extracts) [Ohta 2000]; 89 mM for ATP (crude cell extracts) [Ohta 2000]
Molecular weight in Arabidopsis thaliana: 44600 Da (calculated mass from amino acid sequence) [Ohta 2000]; 44800 Da (calculated mass from amino acid sequence) [Ohta 2000]
pH optimum in Arabidopsis thaliana: 8.5 (assay at) [Ohta 2000]
Temperature optimum in Arabidopsis thaliana: 30 °C (assay at) [Ohta 2000]
Cloning in Arabidopsis thaliana: expression in Escherichia coli [Ohta 2000]
Purification in Arabidopsis thaliana: the recombinant enzymes are produced as fused proteins with a maltose-binding protein, and the purification is made by a two step amylose resin column followed by a digestion with Factor Xa [Ohta 2000]

Protein in Nilaparvata lugens: studied in [Wan 2016]
Natural substrates and products in Nilaparvata lugens: 1-(5-phospho-beta-D-ribosyl)-ATP + diphosphate <=> ATP + 5-phospho-alpha-D-ribose 1-diphosphate [Wan 2016]; ATP + 5-phospho-alpha-D-ribose 1-diphosphate <=> 1-(5-phospho-beta-D-ribosyl)-ATP + diphosphate [Wan 2016]
Inhibitors (-) in Nilaparvata lugens: L-histidine [Wan 2016]
Expression in Nilaparvata lugens: down-regulated (forced histidine exposure (through injection or feeding) significantly inhibits the enzyme mRNA levels at higher concentrations) [Wan 2016]; up-regulated (histidine exposure significantly increases enzyme expression levels at lower concentrations (feeding only)) [Wan 2016]
Source tissue in Nilaparvata lugens: abdomen [Wan 2016]; fat body (highest expression) [Wan 2016]; integument [Wan 2016]; leg (lowest expression) [Wan 2016]; midgut [Wan 2016]; ovary [Wan 2016]
Names used in Nilaparvata lugens: adenosine-triphosphate phosphoribosyltransferase [Wan 2016]; ATP-PRTase [Wan 2016]

Protein in Odontarrhena lesbiaca: ATP-PRT2 (Q56UT2), ATP-PRT1 (Q56UT3) [Ingle 2005]
Natural substrates and products in Odontarrhena lesbiaca: ATP + 5-phospho-alpha-D-ribose 1-diphosphate -> 1-(5-phospho-D-ribosyl)-ATP + diphosphate (first enzyme in histidine biosynthetic pathway. ATP-PRT expression plays a major role in regulating the pool of free His and contributes to the exceptional Ni tolerance of hyperaccumulator Alyssum species) [Ingle 2005]
Source tissue in Odontarrhena lesbiaca: root (transcript levels is constitutively higher in Alyssum lesbiacum (a plant that hyperaccumulates Ni and exhibits an exceptional degree of Ni tolerance) than in the congeneric nonaccumulator Alyssum montanum, transcript levels in the weak hyperaccumulator Alyssum serpyllifolium is intermediate) [Ingle 2005]; shoot (transcript levels is constitutively higher in Alyssum lesbiacum (a plant that hyperaccumulates Ni and exhibits an exceptional degree of Ni tolerance) than in the congeneric nonaccumulator Alyssum montanum, transcript levels in the weak hyperaccumulator Alyssum serpyllifolium is intermediate) [Ingle 2005]
Cloning in Odontarrhena lesbiaca: overexpression of an Alyssum lesbiacum ATP-PRT cDNA in transgenic Arabidopsis thaliana increases the pool of free His up to 15fold in shoot tissue, without affecting the concentration of any other amino acid. His-overproducing lines also display elevated tolerance to Ni but do not exhibit increased Ni concentrations in either xylem sap or shoot tissue, suggesting that additional factors are necessary to recapitulate the complete hyperaccumulator phenotype [Ingle 2005]
Names used in Odontarrhena lesbiaca: ATP-PRT1 [Ingle 2005]; ATP-PRT2 [Ingle 2005]

Protein in Mycolicibacterium smegmatis: studied in [Cho 2008]
Inhibitors (-) in Mycolicibacterium smegmatis: 2-([7-[(3-hydroxyphenyl)amino]-4-nitro-2,1,3-benzoxadiazol-5-yl]amino)-5-nitrophenol (has whole-cell activity at 0.012 mM) [Cho 2008]; 2-[(2-bromo-3,5-dinitrophenyl)carbonyl]-N-phenylhydrazinecarboxamide (has whole-cell activity at 0.025 mM) [Cho 2008]
Application in Mycolicibacterium smegmatis: drug development (HisG represents a potential drug target for tuberculosis) [Cho 2008]
Names used in Mycolicibacterium smegmatis: ATP phosphoribosyl transferase [Cho 2008]; ATP-PRTase [Cho 2008]; HisG [Cho 2008]

Protein in Psychrobacter arcticus DSM 17307: hisG (Q4FQF7) [Alphey 2018, Stroek 2017, Fisher 2018]; hisG (Q4FQF7), hisZ (Q4FTX3) (subunits HisG and HisZ) [Fisher 2022]
Natural substrates and products in Psychrobacter arcticus DSM 17307: ATP + 5-phospho-alpha-D-ribose 1-diphosphate <=> N1-(5-phospho-beta-D-ribosyl)-ATP + diphosphate [Alphey 2018, Fisher 2018]; 1-(5-phospho-beta-D-ribosyl)-ATP + diphosphate <=> ATP + 5-phospho-alpha-D-ribose 1-diphosphate [Stroek 2017, Fisher 2022]; ATP + 5-phospho-alpha-D-ribose 1-diphosphate <=> 1-(5-phospho-beta-D-ribosyl)-ATP + diphosphate [Stroek 2017]; N1-(5-phospho-beta-D-ribosyl)-ATP + diphosphate <=> ATP + 5-phospho-alpha-D-ribose 1-diphosphate [Fisher 2018]
Substrates and products in Psychrobacter arcticus DSM 17307: ATP + 5-phospho-alpha-D-ribose 1-diphosphate <=> 1-(5-phospho-beta-D-ribosyl)-ATP + diphosphate [Fisher 2022]

Protein in Alyssum montanum: ATP-PRT1 (Q56US5) [Ingle 2005]
Natural substrates and products in Alyssum montanum: ATP + 5-phospho-alpha-D-ribose 1-diphosphate -> 1-(5-phospho-D-ribosyl)-ATP + diphosphate (first enzyme in histidine biosynthetic pathway. ATP-PRT expression plays a major role in regulating the pool of free His and contributes to the exceptional Ni tolerance of hyperaccumulator Alyssum species) [Ingle 2005]
Source tissue in Alyssum montanum: root (transcript levels is constitutively higher in Alyssum lesbiacum (a plant that hyperaccumulates Ni and exhibits an exceptional degree of Ni tolerance) than in the congeneric nonaccumulator Alyssum montanum, transcript levels in the weak hyperaccumulator Alyssum serpyllifolium is intermediate) [Ingle 2005]; shoot (transcript levels is constitutively higher in Alyssum lesbiacum (a plant that hyperaccumulates Ni and exhibits an exceptional degree of Ni tolerance) than in the congeneric nonaccumulator Alyssum montanum, transcript levels in the weak hyperaccumulator Alyssum serpyllifolium is intermediate) [Ingle 2005]
Cloning in Alyssum montanum: overexpression of an Alyssum lesbiacum ATP-PRT cDNA in transgenic Arabidopsis thaliana increases the pool of free His up to 15fold in shoot tissue, without affecting the concentration of any other amino acid. His-overproducing lines also display elevated tolerance to Ni but do not exhibit increased Ni concentrations in either xylem sap or shoot tissue, suggesting that additional factors are necessary to recapitulate the complete hyperaccumulator phenotype [Ingle 2005]
Names used in Alyssum montanum: ATP-PRT1 [Ingle 2005]

Protein in Odontarrhena serpyllifolia: studied in [Ingle 2005]
Natural substrates and products in Odontarrhena serpyllifolia: ATP + 5-phospho-alpha-D-ribose 1-diphosphate -> 1-(5-phospho-D-ribosyl)-ATP + diphosphate (first enzyme in histidine biosynthetic pathway. ATP-PRT expression plays a major role in regulating the pool of free His and contributes to the exceptional Ni tolerance of hyperaccumulator Alyssum species) [Ingle 2005]
Source tissue in Odontarrhena serpyllifolia: root (transcript levels is constitutively higher in Alyssum lesbiacum (a plant that hyperaccumulates Ni and exhibits an exceptional degree of Ni tolerance) than in the congeneric nonaccumulator Alyssum montanum, transcript levels in the weak hyperaccumulator Alyssum serpyllifolium is intermediate) [Ingle 2005]; shoot (transcript levels is constitutively higher in Alyssum lesbiacum (a plant that hyperaccumulates Ni and exhibits an exceptional degree of Ni tolerance) than in the congeneric nonaccumulator Alyssum montanum, transcript levels in the weak hyperaccumulator Alyssum serpyllifolium is intermediate) [Ingle 2005]
Cloning in Odontarrhena serpyllifolia: overexpression of an Alyssum lesbiacum ATP-PRT cDNA in transgenic Arabidopsis thaliana increases the pool of free His up to 15fold in shoot tissue, without affecting the concentration of any other amino acid. His-overproducing lines also display elevated tolerance to Ni but do not exhibit increased Ni concentrations in either xylem sap or shoot tissue, suggesting that additional factors are necessary to recapitulate the complete hyperaccumulator phenotype [Ingle 2005]
Names used in Odontarrhena serpyllifolia: ATP-PRT [Ingle 2005]

Protein in Mycobacterium tuberculosis H37Rv: hisG (P9WMN1) [Cho 2008, Moggre 2017]; studied in [Pedreno 2012]
Natural substrates and products in Mycobacterium tuberculosis H37Rv: 1-(5-phospho-beta-D-ribosyl)-ATP + diphosphate <=> ATP + 5-phospho-alpha-D-ribose 1-diphosphate [Moggre 2017]
Substrates and products in Mycobacterium tuberculosis H37Rv: ATP + 5-phospho-alpha-D-ribose 1-diphosphate -> 1-(5-phospho-D-ribosyl)-ATP + diphosphate [Cho 2008]; ATP + 5-phospho-alpha-D-ribose 1-diphosphate <=> 1-(5-phospho-alpha-D-ribosyl)-ATP + diphosphate [Pedreno 2012]

Protein in Campylobacter jejuni NCTC 11168: hisG (Q9PM78) [Mittelstaedt 2016]
Natural substrates and products in Campylobacter jejuni NCTC 11168: 1-(5-phospho-beta-D-ribosyl)-ATP + diphosphate <=> ATP + 5-phospho-alpha-D-ribose 1-diphosphate [Mittelstaedt 2016]; ATP + 5-phospho-alpha-D-ribose 1-diphosphate <=> 1-(5-phospho-beta-D-ribosyl)-ATP + diphosphate [Mittelstaedt 2016]

Protein in Campylobacter jejuni RM1221: hisG (Q5HSJ4) [Moggre 2017, Jiao 2019]
Natural substrates and products in Campylobacter jejuni RM1221: 1-(5-phospho-beta-D-ribosyl)-ATP + diphosphate <=> ATP + 5-phospho-alpha-D-ribose 1-diphosphate [Moggre 2017, Jiao 2019]; ATP + 5-phospho-alpha-D-ribose 1-diphosphate <=> 1-(5-phospho-beta-D-ribosyl)-ATP + diphosphate [Jiao 2019]

Protein in Campylobacter jejuni RM 1221: hisG (Q5HSJ4) [Mittelstaedt 2018]
Natural substrates and products in Campylobacter jejuni RM 1221: 1-(5-phospho-beta-D-ribosyl)-ATP + diphosphate <=> ATP + 5-phospho-alpha-D-ribose 1-diphosphate [Mittelstaedt 2018]; ATP + 5-phospho-alpha-D-ribose 1-diphosphate <=> 1-(5-phospho-beta-D-ribosyl)-ATP + diphosphate [Mittelstaedt 2018]

Protein in Acinetobacter baumannii ACICU: hisG (A0A7U3XWM9), hisZ (B2HWK9) (subunits HisG and HisZ) [Read 2024a]
Natural substrates and products in Acinetobacter baumannii ACICU: ATP + 5-phospho-alpha-D-ribose 1-diphosphate <=> 1-(5-phospho-beta-D-ribosyl)-ATP + diphosphate [Read 2024a]
Substrates and products in Acinetobacter baumannii ACICU: ADP + 5-phospho-alpha-D-ribose 1-diphosphate <=> 1-(5-phospho-beta-D-ribosyl)-ADP + diphosphate [Read 2024a]

Protein in Corynebacterium glutamicum ATCC 13032: hisG (Q9Z472) [Kulis-Horn 2015]
Natural substrates and products in Corynebacterium glutamicum ATCC 13032: 1-(5-phospho-beta-D-ribosyl)-ATP + diphosphate -> ATP + 5-phospho-alpha-D-ribose 1-diphosphate [Kulis-Horn 2015]

References:
[Ohta 2000] Ohta, D.; Fujimori, K.; Mizutani, M.; Nakayama, Y.; Kunpaisal-Hashimoto, R.; Munzer, S.; Kozaki, A. Molecular cloning and characterization of ATP-phosphoribosyl transferase from Arabidopsis, a key enzyme in the histidine biosynthetic pathway (2000), Plant Physiol., 122, 907-914.
[Vega 2005] Vega, M.C.; Zou, P.; Fernandez, F.J.; Murphy, G.E.; Sterner, R.; Popov, A.; Wilmanns, M. Regulation of the hetero-octameric ATP phosphoribosyl transferase complex from Thermotoga maritima by a tRNA synthetase-like subunit (2005), Mol. Microbiol., 55, 675-686.
[Ingle 2005] Ingle, R.A.; Mugford, S.T.; Rees, J.D.; Campbell, M.M.; Smith, J.A. Constitutively high expression of the histidine biosynthetic pathway contributes to nickel tolerance in hyperaccumulator plants (2005), Plant Cell, 17, 2089-2106.
[Cho 2008] Cho, Y.; Ioerger, T.R.; Sacchettini, J.C. Discovery of novel nitrobenzothiazole inhibitors for Mycobacterium tuberculosis ATP phosphoribosyl transferase (HisG) through virtual screening (2008), J. Med. Chem., 51, 5984-5992.
[Pedreno 2012] Pedreno, S.; Pisco, J.P.; Larrouy-Maumus, G.; Kelly, G.; de Carvalho, L.P. Mechanism of feedback allosteric inhibition of ATP phosphoribosyltransferase (2012), Biochemistry, 51, 8027-8038.
[Kulis-Horn 2015] Kulis-Horn, R.K.; Persicke, M.; Kalinowski, J. Corynebacterium glutamicum ATP-phosphoribosyl transferases suitable for L-histidine production - Strategies for the elimination of feedback inhibition (2015), J. Biotechnol., 206, 26-37.
[Mittelstaedt 2016] Mittelstaedt, G.; Moggre, G.J.; Panjikar, S.; Nazmi, A.R.; Parker, E.J. Campylobacter jejuni adenosine triphosphate phosphoribosyltransferase is an active hexamer which is allosterically controlled by the twisting of a regulatory tail (2016), Protein Sci., 25, 1492-1506.
[Alphey 2018] Alphey, M.; Fisher, G.; Ge, Y.; Gould, E.; Machado, T.; Liu, H.; Florence, G.; Naismith, J.; Da Silva, R. Catalytic and anticatalytic snapshots of a short-form ATP phosphoribosyltransferase (2018), ACS Catal., 8, 5601-5610 .
[Moggre 2017] Moggre, G.J.; Poulin, M.B.; Tyler, P.C.; Schramm, V.L.; Parker, E.J. Transition state analysis of adenosine triphosphate phosphoribosyltransferase (2017), ACS Chem. Biol., 12, 2662-2670 .
[Wan 2016] Wan, P.J.; Tang, Y.H.; Yuan, S.Y.; Wang, W.X.; Lai, F.X.; Yu, X.P.; Fu, Q. ATP phosphoribosyltransferase from symbiont Entomomyces delphacidicola invovled in histidine biosynthesis of Nilaparvata lugens (Stal) (2016), Amino Acids, 48, 2605-2617 .
[Mittelstaedt 2018] Mittelstaedt, G.; Jiao, W.; Livingstone, E.K.; Moggre, G.J.; Nazmi, A.R.; Parker, E.J. A dimeric catalytic core relates the short and long forms of ATP-phosphoribosyltransferase (2018), Biochem. J., 475, 247-260 .
[Stroek 2017] Stroek, R.; Ge, Y.; Talbot, P.D.; Glok, M.K.; Bernas, K.E.; Thomson, C.M.; Gould, E.R.; Alphey, M.S.; Liu, H.; Florence, G.J.; Naismith, J.H.; da Silva, R.G. Kinetics and structure of a cold-adapted hetero-octameric ATP phosphoribosyltransferase (2017), Biochemistry, 56, 793-803 .
[Fisher 2018] Fisher, G.; Thomson, C.M.; Stroek, R.; Czekster, C.M.; Hirschi, J.S.; da Silva, R.G. Allosteric activation shifts the rate-limiting step in a short-form ATP phosphoribosyltransferase (2018), Biochemistry, 57, 4357-4367 .
[Jiao 2019] Jiao, W.; Mittelstaedt, G.; Moggre, G.J.; Parker, E.J. Hinge twists and population shifts deliver regulated catalysis for ATP-PRT in histidine biosynthesis (2019), Biophys. J., 116, 1887-1897 .
[Read 2024a] Read, B.J.; Cadzow, A.F.; Alphey, M.S.; Mitchell, J.B.O.; da Silva, R.G. Crystal structure, steady-state, and pre-steady-state kinetics of Acinetobacter baumannii ATP phosphoribosyltransferase (2024), Biochemistry, 63, 230-240.
[Fisher 2022] Fisher, G.; Corbella, M.; Alphey, M.S.; Nicholson, J.; Read, B.J.; Kamerlin, S.C.L.; da Silva, R.G. Allosteric rescue of catalytically impaired ATP phosphoribosyltransferase variants links protein dynamics to active-site electrostatic preorganisation (2022), Nat. Commun., 13, 7607.